Plant Extracts
organism not stated, Comparative Toxicogenomics Database, MeSH D010936

Plant Extracts results in decreased activity of protein:
- ACHE, BCHE (PMID 17168769)
- PTGS1, PTGS2 (PMID 22674731)
- CYP3A4 (PMID 9550749)

Plant Extracts results in increased activity of protein:
- AHR (PMID 24898320)
- CYP1A1 (PMID 30608650)

Plant Extracts results in decreased susceptibility to protein:
- PDGFB (PMID 17520522)
- TNF (PMID 22583650)

Plant Extracts results in increased expression of:
- BCL2 (PMID 23994555)

Plant Extracts results in increased expression of mRNA:
- FOSL1 (PMID 16800777)

Plant Extracts results in increased susceptibility to protein:
- INS (PMID 24140466)

Plant Extracts binds to protein:
- PPARG (PMID 14643306)

Interactions in context:
- Plant Extracts inhibits the reaction [[TNF protein co-treated with IFNG protein] results in increased expression of CCL17 mRNA] (PMID 24216625)
- Plant Extracts inhibits the reaction [[TNF protein co-treated with IFNG protein] results in increased expression of CCL17 protein] (PMID 24216625)
- Plant Extracts inhibits the reaction [[TNF protein co-treated with IFNG protein] results in increased expression of CCL22 mRNA] (PMID 24216625)
- Plant Extracts inhibits the reaction [[TNF protein co-treated with IFNG protein] results in increased expression of CCL22 protein] (PMID 24216625)
- Plant Extracts inhibits the reaction [[TNF protein co-treated with IFNG protein] results in increased expression of CCL5 protein] (PMID 24216625)
- Plant Extracts inhibits the reaction [[TNF protein co-treated with IFNG protein] results in increased expression of CXCL8 mRNA] (PMID 24216625)
- Plant Extracts inhibits the reaction [[TNF protein co-treated with IFNG protein] results in increased expression of CXCL8 protein] (PMID 24216625)
- [Plant Extracts results in decreased activity of CYP3A4 protein] which results in increased abundance of Terfenadine (PMID 9550749)
- Plant Extracts inhibits the reaction [EGF protein results in increased activity of and results in increased phosphorylation of MAPK1 protein] (PMID 22251058)
- Plant Extracts inhibits the reaction [EGF protein results in increased activity of and results in increased phosphorylation of MAPK3 protein] (PMID 22251058)
- Plant Extracts inhibits the reaction [TNF protein results in increased expression of ICAM1 mRNA] (PMID 18304597, 22583650)
- Plant Extracts inhibits the reaction [TNF protein results in increased expression of ICAM1 protein] (PMID 18304597, 22583650)
- Plant Extracts results in decreased susceptibility to [TNF protein co-treated with IFNG protein] (PMID 24216625)
- Plant Extracts inhibits the reaction [Glucose results in decreased susceptibility to INS protein] (PMID 24262486)
- Plant Extracts inhibits the reaction [INS protein affects the localization of SLC2A4 protein] (PMID 24140466)
- Plant Extracts inhibits the reaction [TNF protein results in increased activity of MAPK1 protein] (PMID 22583650)
- Plant Extracts inhibits the reaction [TNF protein results in increased activity of MAPK3 protein] (PMID 22583650)
- Plant Extracts inhibits the reaction [TNF protein results in increased degradation of NFKBIA protein] (PMID 22583650)
- Plant Extracts inhibits the reaction [TNF protein affects the localization of and results in decreased expression of RELA protein] (PMID 22583650)
- Plant Extracts inhibits the reaction [TNF protein affects the localization of RELA protein] (PMID 18304597)
- Plant Extracts inhibits the reaction [SLCO2B1 protein results in increased uptake of estrone sulfate] (PMID 23794501)
- Plant Extracts results in decreased activity of and results in decreased expression of SPHK1 protein (PMID 22251058)
- Plant Extracts inhibits the reaction [TNF protein results in increased abundance of Reactive Oxygen Species] (PMID 22583650)
- Plant Extracts inhibits the reaction [TNF protein results in increased expression of VCAM1 mRNA] (PMID 18304597, 22583650)
- Plant Extracts inhibits the reaction [TNF protein results in increased expression of VCAM1 protein] (PMID 18304597, 22583650)
- Plant Extracts inhibits the reaction [XDH protein alternative form results in increased chemical synthesis of Uric Acid] (PMID 19231354)
- Plant Extracts inhibits the reaction [XDH protein alternative form results in increased reduction of bis(2,9-dimethyl-1,10-phenanthroline)copper(II)] (PMID 19231354)

Effects on cell and tissue processes:
- Plant Extracts inhibits the reaction [2,2'-azobis(2-amidinopropane) results in increased DNA modification] (PMID 26785345)
- Plant Extracts inhibits the reaction [[TNF protein co-treated with IFNG protein] affects negative regulation of chemokine (C-C motif) ligand 5 production], in Keratinocytes, Cell Line (PMID 24216625)
- Plant Extracts affects negative regulation of chemokine production, in Keratinocytes, Cell Line (PMID 24216625)
- Plant Extracts affects negative regulation of cytokine production involved in inflammatory response, in Keratinocytes, Cell Line (PMID 24216625)
- Plant Extracts inhibits the reaction [[TNF protein co-treated with IFNG protein] affects negative regulation of interleukin-8 production], in Keratinocytes, Cell Line (PMID 24216625)
- [Plant Extracts binds to Free Radicals] which results in increased removal of superoxide radicals (PMID 26785345)
- [Plant Extracts binds to Free Radicals] which results in increased sequestering of iron ion (PMID 26785345)
- [[Plant Extracts binds to Free Radicals] which results in increased sequestering of iron ion] results in decreased abundance of [Iron binds to Ferrozine] (PMID 26785345)
